EC 3.1.4.50: glycosylphosphatidylinositol phospholipase D (BRENDA) (part 1 of 2)
KEGG pathways: Glycosylphosphatidylinositol (GPI)-anchor biosynthesis; Inositol phosphate metabolism

Protein in Homo sapiens: studied in [Malik 1986, Low 1988, Deeg 1995, Maguire 1995, Rhode 2000, Rhode 1999, Schofield 2002, Tsujioka 1999, Tsujioka 1998, Wilhelm 1999, Yamamoto 2005, Naghibalhossaini 2006, Larson 2004, Kurtz 2004, Chalasani 2006, Watanabe 2007, Song 2007b, Deeg 2007, Jian-Hua 2009, Lindqvist 2012]; healthy adults and patients with chronic myeloid leukemia [Jian-Hua 2005]; GPLD1 (P80108) (precursor) [Song 2007a]; GPLD1 (P80108) [Masuda 2019, Ritorto 2016, Jin 2015]
Natural substrates and products in Homo sapiens: membrane form of variant-surface-glycoprotein + H2O -> phosphatidic acid + variant-surface-glycoprotein inositol [Malik 1986, Low 1988]; enzyme catalyzed cleavage of glycosylphosphatidylinositol anchor is a potential source of diacylglycerol production to activate protein kinase Calpha [Tsujioka 1999]; membrane-bound carcinoembryonic antigen + H2O -> ? (cleavage enhances the metastatic potential in colorectal carcinoma cells) [Yamamoto 2005]; involvement of endogenous GPI-PDI in spontaneous elevated release of carcinoembryonic antigen from human colon cancer cells [Naghibalhossaini 2006]; GPI-PDL activities and their mRNA copies in patients with chronic myeloid leukemia are significantly lower than those in healthy adults. The decreased GPI-PLD expression may reduce the release of GPI-anchored CD55 and CD59 in leukemia cells and finally decrease complement mediated killing of these cells in chronic phase of chronic myeloid leukemia [Jian-Hua 2005]; GPI-PLD may play a role in islet amyloid formation in type 2 diabetes [Larson 2004]; additional information; comment, then products: the enzyme plays an active role in lipoprotein metabolism and may contribute to the dyslipidemia of insulin resistant patients (not stated) [Kurtz 2004]; patients with non-alcoholic fatty liver disease have elevated serum levels and hepatic expression of glycosylphosphatidylinositol-specific phospholipase D. The enzyme may play a role in the pathogenesis of non-alcoholic fatty liver disease and/or its metabolic features [Chalasani 2006]
Substrates and products in Homo sapiens: membrane form of variant-surface-glycoprotein + H2O -> phosphatidic acid + variant-surface-glycoprotein inositol (cleaves phosphodiester linkage to diacylglycerol) [Malik 1986]; membrane form of variant-surface-glycoprotein + H2O -> phosphatidic acid + variant-surface-glycoprotein inositol (phospholipase D-type hydrolysis) [Malik 1986, Low 1988]; membrane form of variant-surface-glycoprotein + H2O -> phosphatidic acid + variant-surface-glycoprotein inositol (specific for glycosyl-phosphatidylinositol structure, i.e. the anchoring domain of cell surface proteins) [Low 1988]; no substrate: phosphatidylethanolamine, phosphatidylcholine, phosphatidylinositol derived from HNO2-cleaved mfVSG, overview on substrate specificity [Deeg 1995]; membrane-anchored form of urokinase plasminogen activator + H2O -> soluble form of urokinase plasminogen activator (i.e. uPAR or CD 87) [Wilhelm 1999]; membrane-bound carcinoembryonic antigen + H2O -> ? [Yamamoto 2005]; myristate-labelled membrane form of variant surface glycoprotein from Trypanosoma brucei + H2O -> ? [Larson 2004]; the enzyme plays an active role in lipoprotein metabolism and may contribute to the dyslipidemia of insulin resistant patients; products: (not stated) [Kurtz 2004]; glycosylphosphatidylinositol-membrane anchor of Cripto-1 => soluble Cripto-1 + phosphatidic acid [Watanabe 2007]; cleavage of the glycan-phosphatidylinositol linkage of GPI-anchored proteins [Song 2007a]; glycosylphosphatidylinositol-anchored proteins => phosphatidic acid + variant membrane protein (GPI-PLD is highly specific for the GPI anchor) [Song 2007b]; cleavage of GPI-membrane anchor of carcinoembryonic antigen enhances the metastatic potential in colorectal carcinoma cells [Song 2007b]; 3-O-alpha-D-galactosaminyl-2-phosphatidyl-L-chiro-inositol + H2O -> ? [Jian-Hua 2009]; glycosylphosphatidylinositol-anchored placental alkaline phosphatase + H2O -> ? [Jian-Hua 2009]
Metals and ions in Homo sapiens: Ca2+ (requirement) [Malik 1986]; Ca2+ (activation) [Low 1988, Deeg 1995]
Activators (+) in Homo sapiens: n-butanol (activation, at pH 5, membrane form of variant-surface-glycoprotein as substrate) [Malik 1986, Low 1988]; Nonidet P-40 (stimulation) [Deeg 1995]; monoacylglycerol [Rhode 2000]; effects of natural amphiphiles [Rhode 2000]; n-butanol (about 4fold activity at 6% butanol) [Rhode 2000]; phosphatidylethanolamine (activation) [Rhode 2000]; Triton X-100 (activation, best at 1-2 mM) [Rhode 2000]; suramin (activates) [Naghibalhossaini 2006]
Inhibitors (-) in Homo sapiens: Chloropromazine (partial) [Malik 1986]; EGTA (Ca2+ partially reverses) [Malik 1986, Low 1988]; no inhibition by leupeptin; no inhibition by trifluoperazine [Malik 1986]; p-Hydroxymercuriphenylsulfonic acid [Malik 1986, Low 1988]; 1,10-phenanthroline (more effective than EGTA) [Low 1988]; no inhibition by leupeptin [Low 1988]; 1,10-phenanthroline [Deeg 1995, Naghibalhossaini 2006, Song 2007a, Song 2007b]; Bicarbonate buffer [Deeg 1995]; EGTA [Deeg 1995]; lipid A [Deeg 1995]; lysophosphatidic acid [Deeg 1995]; phosphatidic acid [Deeg 1995, Rhode 2000]; cholesteryl ester (strong) [Rhode 2000]; ganglioside (strong) [Rhode 2000]; effects of natural amphiphiles [Rhode 2000]; phosphatidylglycerol (strong) [Rhode 2000]; phosphatidylinositol (strong) [Rhode 2000]; phosphatidylserine (strong) [Rhode 2000]; sphingomyelin (strong) [Rhode 2000]; 1,10-phenanthroline (almost total inhibition) [Watanabe 2007]
Function in Homo sapiens: malfunction (plasma enzyme levels are significantly lower in patients with ruptured compared nonruptured abdominal aortic aneurysm which is a result of hemodilution due to hemorrhage in patients with ruptured abdominal aortic aneurysm. The plasma enzyme levels are similar in patients with nonruptured abdominal aortic aneurysm compared to the controls without aneurysm) [Lindqvist 2012]; physiological function (the enzyme may participate in regulating inflammation in atherosclerosis) [Lindqvist 2012]; physiological function (serum GPI-PLD level is strongly and independently associated with serum alanine transaminase and triglyceride levels in human male subjects) [Masuda 2019]
Expression in Homo sapiens: up-regulated (the hepatic mRNA level and circulating concentration of GPI-PLD are significantly augmented in diabetic mice) [Masuda 2019]
Localisation in Homo sapiens: membrane [Malik 1986]; extracellular [Lindqvist 2012]
Source tissue in Homo sapiens: placenta [Malik 1986, Low 1988]; plasma (heparinized) [Low 1988]; plasma [Deeg 1995]; liver (liver is a major source of enzyme in serum) [Maguire 1995]; serum [Rhode 2000, Masuda 2019]; liver [Schofield 2002, Tsujioka 1998, Deeg 2007, Jian-Hua 2009]; colorectal adenocarcinoma cell line (SW620, SW837, Colo201, Colo320 and SW1736) [Yamamoto 2005]; HT-29 cell [Naghibalhossaini 2006]; HT-29/219 cell [Naghibalhossaini 2006]; LS-180 cell [Naghibalhossaini 2006]; SW-742 cell [Naghibalhossaini 2006]; mononuclear cell (GPI-PDL activities and their mRNA copies in patients with chronic myeloid leukemia are significantly lower than those in healthy adults) [Jian-Hua 2005]; pancreatic islet (islet amyloid) [Larson 2004]; blood serum [Kurtz 2004, Chalasani 2006]; bone marrow stromal stem cell [Song 2007a]; blood serum (no acitivity in blood serum) [Deeg 2007]; hepatocarcinoma cell (the serum GPI-PLD activities, the GPI-PLD protein expression levels, and the protein and mRNA levels of GPI-PLD in hepatocellular carcinoma are decreased by 40%, 60%, and 56%, respectively) [Jian-Hua 2009]; hepatoma cell [Jian-Hua 2009]; blood plasma (plasma enzyme levels are significantly lower in patients with ruptured compared nonruptured abdominal aortic aneurysm which is a result of hemodilution due to hemorrhage in patients with ruptured abdominal aortic aneurysm. The plasma enzyme levels are similar in patients with nonruptured abdominal aortic aneurysm compared to the controls without aneurysm) [Lindqvist 2012]; brain [Jin 2015]
Post-translational modification in Homo sapiens: glycoprotein (different oligosaccharide processing of enzyme after expression in mammalian CHO cells and insect H5 cells affecting immunoreactive and enzymatic properties) [Tsujioka 1998]
Subunits in Homo sapiens: monomer (1 * 110000) [Deeg 1995]; x * 103000, SDS-PAGE [Rhode 2000]
Molecular weight in Homo sapiens: 110000 Da (gel filtration) [Deeg 1995]; 103000 Da (x * 103000, SDS-PAGE) [Rhode 2000]
pH optimum in Homo sapiens: 7.4 (assay at) [Deeg 1995]
pH range in Homo sapiens: 5-8 [Deeg 1995]
Stability in Homo sapiens: stable over a range of 0.01-0.1% detergent, ionic detergents such as SDS are inhibitory, and bicarbonate buffer is inhibitory [Deeg 1995]
Cloning in Homo sapiens: overview [Deeg 1995]; expressed in Hep-G2 cells [Jian-Hua 2009]
Purification in Homo sapiens: partial [Low 1988]
Application in Homo sapiens: medicine (patients with liver disease have lower activites, those with renal disease have higher activities than healthy controls) [Maguire 1995]; medicine (serum enzyme activity is positively correlated with inflammatory markers and counts of monocytes and stab cells) [Rhode 1999]; medicine (insulin reduces serum enzyme levels in diabetics) [Schofield 2002]; medicine (enzyme may be involved in generation of circulating prognostic markers in cancer) [Wilhelm 1999]; diagnostics (the enzyme might be a diagnostic predictive marker for abdominal aortic aneurysm) [Lindqvist 2012]; medicine (the hepatic mRNA level and circulating concentration of GPI-PLD are significantly augmented in diabetic mice) [Masuda 2019]; medicine (in samples from steatohepatitis and hepatocellular carcinoma patients, serum GPI-PLD activity is increased 4fold, while its tissue activity is reduced by 60%. c-Myc influences GPI-AP signaling transcriptionally and posttranslationally and represses GPI-AP anti-proliferative signaling in tumors) [Ritorto 2016]; medicine (the expression of GPI-PLD is dramatically down-regulated in both the brain and cerebrospinal fluids of Creutzfeldt-Jakob disease patients, while no differences in expression are observed in either the brains or cerebrospinal fluids specimens from Alzheimer's disease patients) [Jin 2015]
Names used in Homo sapiens: GPI-PDL [Yamamoto 2005, Jian-Hua 2005]; GPI-PLD [Kurtz 2004, Chalasani 2006, Watanabe 2007, Song 2007a, Jian-Hua 2009, Lindqvist 2012]; glycosylphosphatidylinositol-specific phospholipase D [Chalasani 2006, Deeg 2007, Jian-Hua 2009]; glycosylphosphatidylinositol-phospholipase D [Watanabe 2007, Song 2007b]; glycosylphophatidylinositol-specific phospholipase D [Song 2007a]; GPI-specific phospholipase D [Jian-Hua 2009]; Gpld1 [Masuda 2019]

Protein in Bos taurus: fetus [Low 1988]; studied in [Deeg 1995, Hari 1997, Lee 1998, Lee 1999, Li 1994, Bonilla 2006, Elortza 2006]; recombinant enzyme expressed in CHO cells [Du 2002]; GPLD1 (P80109) [Kueng 1997, Stadelmann 1997]; GPLD1 (P80109) (precursor) [Yoshida 2006]
Natural substrates and products in Bos taurus: membrane form of variant-surface-glycoprotein + H2O -> phosphatidic acid + variant-surface-glycoprotein inositol [Low 1988]; overexpression of enzyme is lethal to wild-type cells, possibly by catalysing the overproduction of enzyme-derived toxic substances [Du 2002]
Substrates and products in Bos taurus: membrane form of variant-surface-glycoprotein + H2O -> phosphatidic acid + variant-surface-glycoprotein inositol (phospholipase D-type hydrolysis) [Low 1988]; no substrate: phosphatidylethanolamine, phosphatidylcholine, phosphatidylinositol derived from HNO2-cleaved mfVSG, overview on substrate specificity [Deeg 1995]; Zn2+-glycerophosphocholine cholinephosphodiesterase, amphiphilic form + H2O -> Zn2+-glycerophosphocholine cholinephosphodiesterase, hydrophilic form [Lee 1998, Lee 1999]; 2-O-alpha-D-galactosaminyl-1-phosphatidyl-D-chiro-inositol + H2O -> ? [Bonilla 2006]; 2-O-alpha-D-glucosaminyl-1-phosphatidyl-D-chiro-inositol + H2O -> ? [Bonilla 2006]; 3-O-alpha-D-galactosaminyl-2-phosphatidyl-L-chiro-inositol + H2O -> ? [Bonilla 2006]; 3-O-alpha-D-glycosaminyl-2-phosphatidyl-L-chiro-inositol + H2O -> ? [Bonilla 2006]; 6-O-alpha-D-glucosaminylphosphatidylinositol + H2O -> ? [Bonilla 2006]; the cleavage of chiro-inositol-containing glycerophosphatidylinositols results in both L-chiro- and D-chiro-inositol-containing inositol-phosphoglycans [Bonilla 2006]; glycosylphosphatidyl-inositol-anchor cleavage of cell adhesion molecule (csA) [Yoshida 2006]; cleavage of glycosylphosphatidylinositol-anchor of membrane proteins [Elortza 2006]; phosphatidylinositol + H2O -> diacylglycerol + inositol phosphate [Elortza 2006]
Metals and ions in Bos taurus: Ca2+ (activation) [Low 1988, Deeg 1995]; Ca2+ (about 5 atoms per enzyme molecule) [Li 1994]; Zn2+ (about 10 atoms per enzyme molecule) [Li 1994]
Activators (+) in Bos taurus: Nonidet P-40 (stimulation) [Deeg 1995]; monoacylglycerol (stimulates in a size-dependent manner, maximal enhancement with monodecanoylglycerol) [Lee 1999]; monodecanoylglycerol [Lee 1999]; Trypsin (during cleavage enzymatic activity increases 3-4fold) [Li 1994]
Inhibitors (-) in Bos taurus: 1,10-phenanthroline [Low 1988, Deeg 1995, Yoshida 2006]; EGTA [Low 1988, Deeg 1995]; Bicarbonate buffer [Deeg 1995]; lipid A [Deeg 1995]; lysophosphatidic acid [Deeg 1995]; phosphatidic acid [Deeg 1995]; not inhibitory: myristoyl glycerol [Lee 1998]; lysophosphatidylcholine (50% inhibition at 0.05 mM) [Lee 1999]; phosphatidic acid (50% inhibition at 0.1 mM) [Lee 1999]; 1,10-phenanthroline (Zn2+ and to a lesser extent Co2+ protect) [Li 1994]
Localisation in Bos taurus: uptake of enzyme by neuroblastoma cells [Hari 1997]
Source tissue in Bos taurus: plasma [Low 1988, Deeg 1995]; liver [Kueng 1997]; brain [Lee 1998, Lee 1999]; blood serum [Bonilla 2006]
Variants in Bos taurus: signal-peptide deficient form of enzyme is catalytically active and intracellularly localized, GPI-anchored form of enzyme is catalytically active and cells release endogenous GPI-anchored alkaline phosphatase [Kueng 1997]; C-terminal deletion of 2-5 amino acids results in loss of about 70% of enzymic activity, deletion of more than 5 amino acids results in complete loss of activity, Y811 may be crucial for activity [Stadelmann 1997]
Molecular weight in Bos taurus: 100000 Da (gel filtration) [Deeg 1995, Hari 1997]
pH optimum in Bos taurus: 7.4 (assay at) [Deeg 1995]; 6.6 [Lee 1998]
pH range in Bos taurus: 5-8 [Deeg 1995]
Stability in Bos taurus: stable over a range of 0.01-0.1% detergent, ionic detergents such as SDS are inhibitory, and bicarbonate buffer is inhibitory [Deeg 1995]; sensitive to ionic detergents [Lee 1998]
Cloning in Bos taurus: overview [Deeg 1995]
Names used in Bos taurus: GPI-PLD [Yoshida 2006]; GPI-specific phospholipase D [Yoshida 2006]; glycosylphosphatidylinositol-specific phospholipase D [Elortza 2006]; phospholipase D [Elortza 2006]

Protein in Mus musculus: studied in [Bowen 2001, Du 2001, Raikwar 2006, Gregory 2005]; Gpld1 (O70362) [LeBoeuf 1998, Ritorto 2016, Jin 2015]; recombinantly expressed in Hela cells [Mann 2004]; recombinant [Raikwar 2005]; Gpld1 (Q8R432) [Flores-Borja 2004]; C57BL/6 mice [Raikwar 2010]; Gpld1 (Q7TNZ4) [Masuda 2019]
Natural substrates and products in Mus musculus: glucose and insulin regulate enzyme mRNA levels [Bowen 2001]; downregulation of enzyme could play an important role in the control of proinflammatory responses [Du 2001]; the enzyme plays role in triglyceride metabolism, affects serum triglyceride levels by altering catabolism of triglyceride-rich lipoproteins. Overexpression of hepatic GPI-PLD induces an increase in fasting and postprandial triglyceride secondary to a decrease in catabolism of triglyceride-rich lipoproteins. GPI-PLD may play a role in the dyslipidemia of the metabolic syndrome [Raikwar 2006]; glycosylphosphatidylinositol-anchored protein + H2O -> ? (GPI-PDL can influence the steady-state levels of glycosylphosphatidylinositol-anchored proteins by hydrolysing the anchor before and after its attachment to proteins) [Mann 2004]; the enzyme is involved in the process of bone formation during mouse embryogenesis [Gregory 2005]
Substrates and products in Mus musculus: glycosylphosphatidylinositol-anchor intermediates + H2O -> ? [Mann 2004]; glycosylphosphatidylinositol-anchored protein + H2O -> ? [Mann 2004]
Function in Mus musculus: metabolism (GPI-PLD is involved in the glucose metabolism) [Raikwar 2010]; physiological function (mice lacking GPI-PLD exhibit glucose intolerance and hepatic steatosis under high-fat and high-sucrose diet. Diacylglycerol content is significantly decreased, and protein kinase PKCepsilon activity is suppressed in the livers of knockout mice) [Masuda 2019]
Expression in Mus musculus: up-regulated (the hepatic mRNA level and circulating concentration of GPI-PLD are significantly augmented in diabetic mice) [Masuda 2019]
Localisation in Mus musculus: secretory granule [Bowen 2001]; endoplasmic reticulum (murine pancreatic enzyme is recombinantly expressed in Hela cells) [Mann 2004]; Golgi apparatus (murine pancreatic enzyme is recombinantly expressed in Hela cells) [Mann 2004]; plasma membrane (murine pancreatic enzyme is recombinantly expressed in Hela cells) [Mann 2004]
Source tissue in Mus musculus: pancreas (islet beta cells) [Bowen 2001]; RAW-264.7 cell (macrophage cell line) [Du 2001]; liver greatest abundance of enzyme [LeBoeuf 1998]; pancreas [LeBoeuf 1998]; pancreas (pancreatic enzyme is recombinantly expressed in Hela cells) [Mann 2004]; brain (adult/post-natal brain) [Flores-Borja 2004]; gastric antrum [Flores-Borja 2004]; liver (expression is mouse strain-dependent and shows hormonal regulation. mRNA level is higher in 4-week old animals compared to older animals, and the GPI-PLD mRNA level increases in mice that developed insulin dependent type 1 diabetes spontaneously) [Flores-Borja 2004]; bone (expression during embryonic ossification. GPI-PLD is observed during both intramembraneous and endochondral ossification and localized predominantly to the extracellular matrix of chondrocytes and to primary trabecular of the skeleton) [Gregory 2005]; chondrocyte (localized predominantly to the extracellulat matrix of chondrocytes and to primary trabeculae of the skeleton) [Gregory 2005]; trabecula (localized predominantly to the extracellulat matrix of chondrocytes and to primary trabeculae of the skeleton) [Gregory 2005]; liver (highest expression level) [Masuda 2019]; brain [Jin 2015]
Post-translational modification in Mus musculus: phosphoprotein (wild-type enzyme and mutant enzymes H81N, H98N, H125N, H133N and H158N are phosphorylated) [Raikwar 2005]
Variants in Mus musculus: H125N (inactive mutant enzyme) [Raikwar 2005]; H133N (inactive mutant enzyme) [Raikwar 2005]; H158N (inactive mutant enzyme) [Raikwar 2005]; H29N (inactive mutant enzyme) [Raikwar 2005]; H56N (inactive mutant enzyme) [Raikwar 2005]; H88N (inactive mutant enzyme) [Raikwar 2005]
Cloning in Mus musculus: wild-type and mutant enzymes are expressed in COS-I cells [Raikwar 2005]; overexpression of GPI-PLD in the insulinoma cell line betaTC6f7 enhances glucose-stimulated insulin secretion 4fold, but does not affect the preproinsulin mRNA levels. Overexpressing GPI-PLD using adenovirus-mediated gene transfer in C57BL/6 mice, associated with a decrease in fasting glucose as well as an improvement in glucose tolerance [Raikwar 2010]
Application in Mus musculus: medicine (glucose and insulin regulate enzyme mRNA levels) [Bowen 2001]; medicine (enzyme activity is over 75% reduced in systemic inflammatory response syndrome, downregulation of enzyme could play an important role in the control of proinflammatory responses) [Du 2001]; medicine (the hepatic mRNA level and circulating concentration of GPI-PLD are significantly augmented in diabetic mice) [Masuda 2019]; medicine (in a c-Myc transgenic disease model of liver cancer, serum GPI-PLD activity is increased 4fold in transgenic mice, while its tissue activity is reduced by 70%) [Ritorto 2016]; medicine (the expression of GPI-PLD is dramatically down-regulated in the brains of scrapie-infected mice, especially in the caveolin-enriched membrane fractions. The decrease in GPI-PLD expression levels begins at the same time that prion proteins begin to accumulate in the infected brains) [Jin 2015]
Names used in Mus musculus: GPI-PLD [Raikwar 2006, Mann 2004, Raikwar 2005, Flores-Borja 2004, Gregory 2005, Raikwar 2010]; glycosylphosphatidylinositol-specific phospholipase D [Raikwar 2005, Raikwar 2010]; Gpld1 [Masuda 2019]

References:
[Malik 1986] Malik, A.S.; Low, M.G. Conversion of human placental alkaline phosphatase from a high Mr form to a low Mr form during butanol extraction. An investigation of the role of endogenous phosphoinositide-specific phospholipases (1986), Biochem. J., 240, 519-527.
[Low 1988] Low, M.G.; Prasad, A.R.S. A phospholipase D specific for the phosphatidylinositol anchor of cell-surface proteins is abundant in plasma (1988), Proc. Natl. Acad. Sci. USA, 85, 980-984.
[Bowen 2001] Bowen, R.F.; Raikwar, N.S.; Olson, L.K.; Deeg, M.A. Glucose and insulin regulate glycosylphosphatidylinositol-specific phospholipase D expression in islet beta cells (2001), Metabolism, 50, 1489-1492.
[Deeg 1995] Deeg, M.A.; Davitz, M.A. Glycosylphosphatidylinositol-phospholipase D: a tool for glycosylphosphatidylinositol structural analysis (1995), Methods Enzymol., 250, 630-640.
[Du 2001] Du, X.; Low, M.G. Down-regulation of glycosylphosphatidylinositol-specific phospholipase D induced by lipopolysaccharide and oxidative stress in the murine monocyte-macrophage cell line RAW 264.7 (2001), Infect. Immun., 69, 3214-3223.
[Du 2002] Du, X.; Cai, J.; Zhou, J.Z.; Stevens, V.L.; Low, M.G. Tolerance of glycosylphosphatidylinositol (GPI)-specific phospholipase D overexpression by Chinese hamster ovary cell mutants with aberrant GPI biosynthesis (2002), Biochem. J., 361, 113-118.
[Hari 1997] Hari, T.; Buetikofer, P.; N.Wiesmann, U.; Brodbeck, U. Uptake and intracellular stability of glycosylphosphatidylinositol-specific phospholipase D in neuroblastoma cells (1997), Biochim. Biophys. Acta, 1355, 293-302.
[Kueng 1997] Kueng, M.; Buetikofer, P.; Brodbeck, U.; Stadelmann, B. Expression of intracellular and GPI-anchored forms of GPI-specific phospholipase D in COS-1 cells (1997), Biochim. Biophys. Acta, 1357, 329-338.
[Lee 1998] Lee, J.Y.; Kim, M.R.; Sok, D.E. Enzymatic release of Zn2+-glycerophosphocholine cholinephosphodiesterase from brain membranes by glycosylphosphatidylinositol-specific phospholipases and its regulation (1998), Neurochem. Res., 23, 899-905.
[Lee 1999] Lee, J.Y.; Lee, H.J.; Kim, M.R.; Myung, P.K.; Sok, D.E. Regulation of brain glycosylphosphatidylinositol-specific phospholipase D by natural amphiphiles (1999), Neurochem. Res., 24, 1577-1583.
[Li 1994] Li, J.Y.; Hollfelder, K.; Huang, K.S.; Low, M.G. Structural features of GPI-specific phospholipase D revealed by proteolytic fragmentation and Ca2+ binding studies (1994), J. Biol. Chem., 269, 28963-28971.
[Maguire 1995] Maguire, G.A.; Gossner, A. Glycosyl phosphatidyl inositol phospholipase D activity in human serum (1995), Ann. Clin. Biochem., 32, 74-78.
[Rhode 2000] Rhode, H.; Schulze, M.; Cumme, G.A.; Gohlert, A.; Blume, E.; Bublitz, R.; Schilling, K.; Horn, A. Glycosylphosphatidylinositol-specific phospholipase D of human serum--activity modulation by naturally occurring amphiphiles (2000), Biol. Chem., 381, 471-485.
[Rhode 1999] Rhode, H.; Lopatta, E.; Schulze, M.; Pascual, C.; Schulze, H.P.; Schubert, K.; Schubert, H.; Reinhart, K.; Horn, A. Glycosylphosphatidylinositol-specific phospholipase D in blood serum: is the liver the only source of the enzyme? (1999), Clin. Chim. Acta, 281, 127-145.
[Schofield 2002] Schofield, J.N.; Stephens, J.W.; Hurel, S.J.; Bell, K.M.; deSouza, J.B.; Rademacher, T.W. Insulin reduces serum glycosylphosphatidylinositol phospholipase D levels in human type I diabetic patients and streptozotocin diabetic rats (2002), Mol. Genet. Metab., 75, 154-161.
[Stadelmann 1997] Stadelmann, B.; Butikofer, P.; Konig, A.; Brodbeck, U. The C-terminus of glycosylphosphatidylinositol-specific phospholipase D is essential for biological activity (1997), Biochim. Biophys. Acta, 1355, 107-113.
[Tsujioka 1999] Tsujioka, H.; Takami, N.; Misumi, Y.; Ikehara, Y. Intracellular cleavage of glycosylphosphatidylinositol by phospholipase D induces activation of protein kinase Calpha (1999), Biochem. J., 342, 449-455.
[Tsujioka 1998] Tsujioka, H.; Misumi, Y.; Takami, N.; Ikehara, Y.; Tujioka, H. Posttranslational modification of glycosylphosphatidylinositol (GPI)-specific phospholipase D and its activity in cleavage of GPI anchors (1998), Biochem. Biophys. Res. Commun., 251, 737-743.
[Wilhelm 1999] Wilhelm, O.G.; Wilhelm, S.; Escott, G.M.; Lutz, V.; Magdolen, V.; Schmitt, M.; Rifkin, D.B.; Wilson, E.L.; Graeff, H.; Brunner, G. Cellular glycosylphosphatidylinositol-specific phospholipase D regulates urokinase receptor shedding and cell surface expression (1999), J. Cell. Physiol., 180, 225-235.
[LeBoeuf 1998] LeBoeuf, R.C.; Caldwell, M.; Guo, Y.; Metz, C.; Davitz, M.A.; Olson, L.K.; Deeg, M.A. Mouse glycosylphosphatidylinositol-specific phospholipase D (Gpld1) characterization (1998), Mamm. Genome, 9, 710-714.
[Raikwar 2006] Raikwar, N.S.; Cho, W.K.; Bowen, R.F.; Deeg, M.A. Glycosylphosphatidylinositol-specific phospholipase D influences triglyceride-rich lipoprotein metabolism (2006), Am. J. Physiol., 290, E463-470.
[Yamamoto 2005] Yamamoto, Y.; Hirakawa, E.; Mori, S.; Hamada, Y.; Kawaguchi, N.; Matsuura, N. Cleavage of carcinoembryonic antigen induces metastatic potential in colorectal carcinoma (2005), Biochem. Biophys. Res. Commun., 333, 223-229.
[Mann 2004] Mann, K.J.; Hepworth, M.R.; Raikwar, N.S.; Deeg, M.A.; Sevlever, D. Effect of glycosylphosphatidylinositol (GPI)-phospholipase D overexpression on GPI metabolism (2004), Biochem. J., 378, 641-648.
[Raikwar 2005] Raikwar, N.S.; Bowen, R.F.; Deeg, M.A. Mutating His29, His125, His133 or His158 abolishes glycosylphosphatidylinositol-specific phospholipase D catalytic activity (2005), Biochem. J., 391, 285-289.
[Flores-Borja 2004] Flores-Borja, F.; Kieszkievicz, J.; Church, V.; Francis-West, P.H.; Schofield, J.; Rademacher, T.W.; Lund, T. Genetic regulation of mouse glycosylphosphatidylinositol-phospholipase D (2004), Biochimie, 86, 275-282.
[Gregory 2005] Gregory, P.; Kraemer, E.; Zurcher, G.; Gentinetta, R.; Rohrbach, V.; Brodbeck, U.; Andres, A.C.; Ziemiecki, A.; Butikofer, P. GPI-specific phospholipase D (GPI-PLD) is expressed during mouse development and is localized to the extracellular matrix of the developing mouse skeleton (2005), Bone, 37, 139-147.
[Naghibalhossaini 2006] Naghibalhossaini, F.; Ebadi, P. Evidence for CEA release from human colon cancer cells by an endogenous GPI-PLD enzyme (2006), Cancer Lett., 234, 158-167.
[Jian-Hua 2005] Jian-Hua, T.; Xiao-Jie, Z.; Yi-Dan, W.; Wen-Kai, L.; Wang-Jiao, H.; Cheng-Hong, W.; Gui-Yuan, L. Effect of glycosylphosphatidylinositol specific phospholipase D gene expression levels on complement mediated killing of leukemic cells in patients with chronic myeloid leukemia (2005), Clin. Chim. Acta, 359, 115-124.
[Larson 2004] Larson, D.M.; Kennedy, M.A.; Bowen, R.F.; Verchere, C.B.; Deeg, M.A. Glycosylphosphatidylinositol-specific phospholipase D immunoreactivity is present in islet amyloid in type 2 diabetes (2004), J. Pathol., 203, 961-967.
[Kurtz 2004] Kurtz, T.A.; Fineberg, N.S.; Considine, R.V.; Deeg, M.A. Insulin resistance is associated with increased serum levels of glycosylphosphatidylinositol-specific phospholipase D (2004), Metabolism, 53, 138-139.
[Bonilla 2006] Bonilla, J.B.; Cid, M.B.; Contreras, F.X.; Goni, F.M.; Martin-Lomas, M. Phospholipase cleavage of D- and L-chiro-glycosylphosphoinositides asymmetrically incorporated into liposomal membranes (2006), Chem. Eur. J., 12, 1513-1528.
[Chalasani 2006] Chalasani, N.; Vuppalanchi, R.; Raikwar, N.S.; Deeg, M.A. Glycosylphosphatidylinositol-specific phospholipase D in non-alcoholic fatty liver disease: a preliminary study (2006), J. Clin. Endocrinol. Metab., 91, 2279-2285.
[Yoshida 2006] Yoshida, M.; Sakuragi, N.; Kondo, K.; Tanesaka, E. Cleavage with phospholipase of the lipid anchor in the cell adhesion molecule, csA, from Dictyostelium discoideum (2006), Comp. Biochem. Physiol. B, 143B, 138-144.
[Watanabe 2007] Watanabe, K.; Bianco, C.; Strizzi, L.; Hamada, S.; Mancino, M.; Bailly, V.; Mo, W.; Wen, D.; Miatkowski, K.; Gonzales, M.; Sanicola, M.; Seno, M.; Salomon, D.S. Growth factor induction of Cripto-1 shedding by glycosylphosphatidylinositol-phospholipase D and enhancement of endothelial cell migration (2007), J. Biol. Chem., 282, 31643-31655.
[Elortza 2006] Elortza, F.; Mohammed, S.; Bunkenborg, J.; Foster, L.J.; Nuehse, T.S.; Brodbeck, U.; Peck, S.C.; Jensen, O.N. Modification-specific proteomics of plasma membrane proteins: identification and characterization of glycosylphosphatidylinositol-anchored proteins released upon phospholipase D treatment (2006), J. Proteome Res., 5, 935-943.
[Song 2007a] Song, K.; Sun, X.; Wang, J.; Zhou, S.; Zeng, H.; Chen, F. Role of glycosylphosphatidylinositol-specific phospholipase D in the homing of umbilical cord blood, mobilized peripheral blood and bone marrow-derived hematopoietic stem/progenitor cells (2007), Leuk. Res., 31, 1701-1707.
[Song 2007b] Song, K.; Sun, X.; Wang, J.; Chen, F. How Glycosylphosphatidylinositol-phospholipase D acts in homing of hematopoietic stem/progenitor cells? (2007), Med. Hypotheses, 69, 660-665.
[Deeg 2007] Deeg, M.A.; Raikwar, N.S.; Johnson, C.; Williams, C.D. Statin therapy reduces serum levels of glycosylphosphatidylinositol-specific phospholipase D (2007), Transl. Res., 150, 153-157.
[Jian-Hua 2009] Jian-Hua, T.; Wang-Jiao, H.; He, H.; Chao-Chao, T.; Qiong, D.; Kai-Jia, W.; Xian-Yu, Y.; Xu-Jin, Z. Important roles of glycosylphosphatidylinositol (GPI)-specific phospholipase D and some GPI-anchored proteins in the pathogenesis of hepatocellular carcinoma (2009), Clin. Biochem., 42, 400-407.
[Raikwar 2010] Raikwar, N.S.; Bowen-Deeg, R.F.; Du, X.S.; Low, M.G.; Deeg, M.A. Glycosylphosphatidylinositol-specific phospholipase D improves glucose tolerance (2010), Metab. Clin. Exp., 59, 1413-1420.
[Lindqvist 2012] Lindqvist, M.; Wallinder, J.; Bergstroem, J.; Henriksson, A.E. Plasma glycosylphosphatidylinositol phospholipase D (GPI-PLD) and abdominal aortic aneurysm (2012), Int. J. Clin. Exp. Med., 5, 306-309.
[Masuda 2019] Masuda, S.; Fujishima, Y.; Maeda, N.; Tsugawa-Shimizu, Y.; Nakamura, Y.; Tanaka, Y.; Obata, Y.; Fukuda, S.; Nagao, H.; Kita, S.; Nishizawa, H.; Shimomura, I. Impact of glycosylphosphatidylinositol-specific phospholipase D on hepatic diacylglycerol accumulation, steatosis, and insulin resistance in diet-induced obesity (2019), Am. J. Physiol. Endocrinol. Metab., 316, E239-E250 .
[Ritorto 2016] Ritorto, M.S.; Rhode, H.; Vogel, A.; Borlak, J. Regulation of glycosylphosphatidylinositol-anchored proteins and GPI-phospholipase D in a c-Myc transgenic mouse model of hepatocellular carcinoma and human HCC (2016), Biol. Chem., 397, 1147-1162 .
[Jin 2015] Jin, J.K.; Jang, B.; Jin, H.T.; Choi, E.K.; Jung, C.G.; Akatsu, H.; Kim, J.I.; Carp, R.I.; Kim, Y.S. Phosphatidylinositol-glycan-phospholipase D is involved in neurodegeneration in prion disease (2015), PLoS ONE, 10, e0122120 .